MNXR159709: 3 deoxy D manno octulosonic acid transferase

Reaction: KDO lipid IV A pseudomonas + CMP = Lipid IV A pseudomonas 2 3 2 3 Bis beta hydroxydeca dodecayl D glucosaminyl 1 6 beta D glucosamine 1 4 bisphosphate + CMP-3-deoxy-D-manno-octulosonate
Not balanced or not checked.
Compounds:
- KDO lipid IV A pseudomonas (MNXM1093263; biggM:kdolipid4_kt)
- CMP (MNXM1103302; chebi:60377), C9H12N3O8P, charge -2, SMILES NC1=NC(=O)N([C@@H]2O[C@H](COP(=O)([O-])[O-])[C@@H](O)[C@H]2O)C=C1
- Lipid IV A pseudomonas 2 3 2 3 Bis beta hydroxydeca dodecayl D glucosaminyl 1 6 beta D glucosamine 1 4 bisphosphate (MNXM1093293; biggM:lipidA_kt)
- CMP-3-deoxy-D-manno-octulosonate (MNXM737872; biggM:ckdo), C17H24N3O15P, charge -2, SMILES NC1=NC(=O)N(C2OC(COP(=O)([O-])OC3(C(=O)[O-])CC(O)C(O)C(C(O)CO)O3)C(O)C2O)C=C1

The same reaction in each source database:
- BiGG MOAT_kt (3 deoxy D manno octulosonic acid transferase): CMP C9H12N3O8P + H+ + KDO lipid IV A   pseudomonas = CMP-3-deoxy-D-manno-octulosonate + Lipid IV A   pseudomonas  2 3 2 3  Bis beta hydroxydeca dodecayl  D glucosaminyl 1 6 beta D glucosamine 1 4  bisphosphate
